Reaction: 5-methylthiopentanonitrile oxide + H(+) + NADPH = (E)-5-(methylsulfanyl)pentanal oxime + NADP(+) + H2O
Mass and charge balanced.
Compounds:
- 5-methylthiopentanonitrile oxide (MNXM1104996; seedM:cpd23392), C6H13NO2S, charge 0, SMILES CSCCCCC[N+](=O)[O-]
- H(+) (MNXM1; mnx:PROTON), H, charge 1, SMILES [H+]
- NADPH (MNXM738702; chebi:57783), C21H26N7O17P3, charge -4, SMILES NC(=O)C1=CN([C@@H]2O[C@H](COP(=O)([O-])OP(=O)([O-])OC[C@H]3O[C@@H](N4C=NC5=C4N=CN=C5N)[C@H](OP(=O)([O-])[O-])[C@@H]3O)[C@@H](O)[C@H]2O)C=CC1
- (E)-5-(methylsulfanyl)pentanal oxime (MNXM3510; chebi:134682), C6H13NOS, charge 0, SMILES CSCCCC/C=N/O
- NADP(+) (MNXM5; chebi:58349), C21H25N7O17P3, charge -3, SMILES NC(=O)C1=CC=C[N+]([C@@H]2O[C@H](COP(=O)([O-])OP(=O)([O-])OC[C@H]3O[C@@H](N4C=NC5=C4N=CN=C5N)[C@H](OP(=O)([O-])[O-])[C@@H]3O)[C@@H](O)[C@H]2O)=C1
- H2O (WATER; mnx:WATER), H2O, charge 0, SMILES [H]O[H]

The same reaction in each source database:
- ModelSEED: H2O + NADP + 5-Methylthiopentanaldoxime = NADPH + 2 H+ + 5-methylthiopentanonitrile oxide

Names: RXN-11415.c; RXN-11415.v

Source identifiers: ModelSEED rxn21798, ModelSEED rxn21799
MetaNetX MNXR176032
